Relations of Homo sapiens SELE in Comparative Toxicogenomics Database, through Pathway Commons
Pathway Commons computed the links between genes from records about chemicals. Many just mean that two genes share a chemical or a treatment in the cited papers.

SELE has its expression controlled by ALB; BCL6 [PMID 23737761]; ERN1 [PMID 28973481]; HIF1A [PMID 28973481]; HMGB1; IFNG; IL1B [PMID 10822086, 14762100]; IL1RN [PMID 32316988]; KLF4 [PMID 29104011]; MAVS [PMID 27183587]; NLRP3 [PMID 26901245]; NR1I2 [PMID 26775663]; RIGI [PMID 27183587]; SIRT1 [PMID 20960276]; SIRT4 [PMID 24603126]; TGFBI; TLR4 [PMID 27183587]; TNF; XBP1 [PMID 28973481].
SELE has its state changed by AGL [PMID 15304054, 24700805]; AHR [PMID 8738555, 15304054]; AKR1C3 [PMID 21910479, 28214884]; AKR7A2 [PMID 21910479, 28214884]; ALB [PMID 11961005, 28214884]; ALOX5 [PMID 10698703, 28214884]; AOC3 [PMID 16081681, 28214884]; APP [PMID 12192006, 24276282, 28214884]; ATP7A [PMID 28214884, 29058724]; CAT [PMID 7491977, 9825118, 11297530, 11641398, 18930813, 19231354 and 7 more]; CSF2 [PMID 28214884, 37871686]; CYP17A1 [PMID 16702327, 29740324]; CYP1A1 [PMID 25061110, 27137136, 28214884]; CYP1A2 [PMID 25061110, 27137136, 28214884]; CYP1B1 [PMID 27137136, 28214884]; CYP2A13 [PMID 27137136, 28214884]; CYP2C9 [PMID 25061110, 28214884]; CYP2D6 [PMID 25061110, 28214884]; CYP2E1 [PMID 25061110, 28214884]; CYP3A4 [PMID 25061110, 28214884]; CYP4A11 [PMID 25061110, 28214884]; DCXR [PMID 28214884, 28595002]; DEK [PMID 15304054, 28558019]; ESR1 [PMID 15304054, 31520823]; FAM66C [PMID 15304054, 34418280].
SELE has its state changed by FGF21 [PMID 15304054, 15902306]; G3BP1 [PMID 15304054, 35945655]; GPX1 [PMID 8824885, 28214884]; HNF1B [PMID 15304054, 32623698]; HTN3 [PMID 18975018, 28214884]; IAPP [PMID 23793354, 28214884]; IFNG [PMID 24518246, 28214884]; IGF1 [PMID 15304054, 22843358, 28214884, 29330302]; IL13 [PMID 24518246, 28214884]; IL1B [PMID 10802230, 28214884]; INS [PMID 3511099, 7956951, 8725009, 8895337, 9589670, 11162573 and 22 more]; KCND2 [PMID 15304054, 34418280]; LPL [PMID 15304054, 20628023]; MIR23B [PMID 15304054, 34418280]; NAT2 [PMID 15304054]; NQO1 [PMID 9343371, 15044633, 28214884]; NR0B2 [PMID 15304054, 22062806]; NR1I2 [PMID 15304054, 24204015, 26616219]; NUPR1 [PMID 15304054, 16822955]; PKM [PMID 15304054, 22574221]; PON2 [PMID 15304054, 16185677]; POR [PMID 20561902, 21215309, 25061110, 27558805, 28214884, 29058724]; PPARA [PMID 15304054, 20404010]; PPARG [PMID 15304054, 32623698]; PRDX1 [PMID 28214884].
SELE has its state changed by PRKCD [PMID 25523949, 28214884]; PRNP [PMID 17112476, 28214884]; RBP4 [PMID 15304054, 31228551]; RETN [PMID 14671216, 15304054]; RNASEL [PMID 15304054, 24651439]; SGK2 [PMID 15304054, 24204015]; SIRT6 [PMID 28214884, 36356655]; SLC2A1 [PMID 15304054, 21265952, 23615963]; SLC45A4 [PMID 28214884, 29058724]; SLC5A1 [PMID 15304054, 23927891]; SNCA [PMID 28214884]; SOD1 [PMID 8824885, 28214884]; SOD2 [PMID 10464329, 11297530, 12538496, 16162655, 16910777, 18930813 and 5 more]; TNF [PMID 7534305, 7956951, 9374527, 10802230, 12723939, 15304054 and 4 more]; VEGFA [PMID 28214884, 31162603]; YWHAZ [PMID 15304054, 35945655].
SELE is affected by (-)-epigallocatechin 3-gallate [PMID 16084531]; (20S)-ginsenoside Rh1 [PMID 21875580]; (R,R,R)-alpha-tocopherol [PMID 12566129, 25551565]; 1,10-phenanthroline [PMID 15560890]; 1-O-palmitoyl-2-O-(5-oxovaleryl)-sn-glycero-3-phosphocholine [PMID 16386258]; 1-nitropyrene [PMID 21540303]; 17beta-estradiol [PMID 20226447]; 2-trans,6-trans,10-trans-geranylgeranyl diphosphate [PMID 10946302]; 22-Hydroxycholesterol [PMID 19426978]; 27-Hydroxycholesterol [PMID 19426978]; 3,4-dihydroxybenzoic acid [PMID 30611791]; 4-hydroxyphenyl retinamide [PMID 15958647]; 9-phenanthrol [PMID 28214884]; Adenosine, cyclic 3',5'-[hydrogen [p(s)]-phosphorothioate] [PMID 8780174]; BAY11-7085 [PMID 16582018]; CGP 52608 [PMID 28238834]; Copper [PMID 12633744]; D-mannitol [PMID 16285992]; Enterolactone [PMID 29740324]; FREE Fe [PMID 12633744]; GW 3965 [PMID 19426978]; GW 501516 [PMID 23737761]; Glucose [PMID 15304054, 16285992, 20960276, 21682256, 22074828, 25338943]; Iron [PMID 12633744]; L-ascorbic acid [PMID 25551565].
SELE is affected by Methylthiouracil [PMID 26298005]; N(alpha)-methyl-L-tryptophan [PMID 31054353]; N-acetyl-L-cysteine [PMID 16084531, 26901245]; Platelet Activating Factor [PMID 16386258]; Quinupristin-dalfopristin [PMID 16297520]; Resveratrol [PMID 12615669, 20878097, 20960276]; Rosiglitazone [PMID 16002742]; S-(1,2-dichlorovinyl)-L-cysteine [PMID 35811015]; SB 203580 [PMID 16582018]; Vitamin E [PMID 14602771]; aflatoxin B1 [PMID 22100608]; all-trans-retinoic acid [PMID 23830798]; aluminium oxide [PMID 18456438]; amiloride [PMID 12107048]; apigenin [PMID 15113938, 16987811]; apocynin [PMID 26901245]; asbestos [PMID 22398240]; aspalathin [PMID 25338943, 25655391]; atorvastatin [PMID 19171469]; beclomethasone [PMID 9371735]; benzo[a]pyrene [PMID 22300585, 22316170, 27901495, 32234424]; bezafibrate [PMID 14602771]; bisphenol A [PMID 32559890]; budesonide [PMID 9371735]; butanal [PMID 26079696].
SELE is affected by cadmium atom [PMID 24376830]; celastrol [PMID 16769766]; celecoxib [PMID 14762100]; chenodeoxycholic acid [PMID 16582018]; chrysin [PMID 16987811]; clobazam [PMID 16376047]; colforsin daropate hydrochloride [PMID 8780174]; cordycepin [PMID 34858524]; curcumin [PMID 17960570, 29244817]; dabrafenib [PMID 27458080, 29042256]; deguelin [PMID 28529457]; deoxycholic acid [PMID 16582018]; desflurane [PMID 15781515]; dexamethasone [PMID 9371735]; dibutyl phthalate [PMID 34902519]; dioxygen [PMID 26516004]; disodium selenite [PMID 11888521]; dorsomorphin [PMID 20580385]; doxorubicin [PMID 29803840]; enalapril [PMID 28973481]; erythromycin A [PMID 16297520]; farnesyl pyrophosphate [PMID 10946302]; fenofibrate [PMID 20580385]; fluticasone [PMID 9371735]; galangin [PMID 16987811].
SELE is affected by gallic acid [PMID 30611791]; gastrin-17 [PMID 15623601]; geranylgeraniol [PMID 16740276]; ginkgolide B [PMID 26775663]; glutathione [PMID 21971136]; griseofulvin [PMID 11367519]; hexadecanoic acid [PMID 26422990]; hydrogen peroxide [PMID 12566129, 28214884]; hydroxytyrosol [PMID 12615669]; ibuprofen [PMID 16769766]; isoprenaline [PMID 8780174]; kaempferol [PMID 16987811, 18394220]; kaempferol 3-O-beta-D-glucosyl-(1->2)-beta-D-glucoside [PMID 22178603]; ketotifen [PMID 12121561]; lipopolysaccharide [PMID 8566054, 19330446, 19426978, 21135813, 27183587, 27454768 and 2 more]; luteolin [PMID 15113938]; lycopene [PMID 22429818, 25551565]; malvidin 3-O-beta-D-glucoside [PMID 30611791]; methotrexate [PMID 15476228]; mevalonic acid [PMID 10946302]; mevastatin [PMID 10946302]; mifepristone [PMID 9371735]; nebivolol [PMID 17310107]; nickel atom [PMID 25583101]; nickel dichloride [PMID 17312168].
SELE is affected by nimesulide [PMID 12121561]; nitric oxide [PMID 14762100]; o-anisidine [PMID 28089782]; oleanolic acid [PMID 22386814]; oleuropein [PMID 12615669]; oxytocin [PMID 29104011]; parthenolide [PMID 16921510]; phenytoin [PMID 16376047]; phorbol 13-acetate 12-myristate [PMID 8780174, 16797888]; polymyxin B2 [PMID 21652769]; polyphenol [PMID 21682256]; polyphosphates [PMID 27458080, 27481191]; probucol [PMID 16769766]; progesterone [PMID 20226447]; quercetin [PMID 15113938, 16987811, 18394220, 21601209, 27454768]; rebaudioside A [PMID 31655124]; rolipram [PMID 8780174]; sertraline [PMID 12912814, 15932816]; silicon dioxide [PMID 23221170, 23806026, 32316988]; simvastatin [PMID 10946302, 14602771, 16740276, 21994025]; sodium arsenite [PMID 28973481]; sodium fluoride [PMID 10946302]; steviol [PMID 31655124]; stevioside [PMID 31655124]; sulfasalazine [PMID 11264155].
SELE is affected by tebuconazole [PMID 30458266]; tetrachloro-1,4-benzoquinone [PMID 26901245]; tibolone [PMID 17882670]; titanium dioxide [PMID 22352400, 25526690, 29244817, 30012374]; triterpene [PMID 27287417, 27887929]; trovafloxacin [PMID 10822086]; valsartan [PMID 28973481]; wedelolactone [PMID 26422990]; xanthohumol [PMID 23503627].
SELE is in a complex with RORA.